ETV5: innate immunity interactions
Curated in InnateDB. Organism: Homo sapiens.

- ADAM8 interacts with ETV5 (physical association). coimmunoprecipitation, myeloblast, promyelocytic leukemia cell line, PMID 22229154
- EGR1 interacts with ETV5 (physical association; ETV5 dna). chromatin immunoprecipitation array, monocyte, peripheral blood, PMID 19374776
- ETV5 interacts with ELAVL1 (physical association; ETV5 rna). anti bait coimmunoprecipitation, epithelial cell, cervical cancer cell line, PMID 19322201
- SELPLG interacts with ETV5 (physical association). coimmunoprecipitation, myeloblast, promyelocytic leukemia cell line, PMID 22229154